Glutamine-initiated mCCC pathway driving OSCC progression
Glutamine-mediated crosstalk between M2 macrophages and tumor cells via the SLC38A5/FOXM1/CNIH4 axis promotes oral squamous cell carcinoma progression. Yuanhang Liu, et al. J Transl Med. 2026;24(NA). PMC13020291, F9

Schematic model of the glutamine-initiated mCCC pathway driving OSCC progression. Uptake of M2 macrophage-derived glutamine via SLC38A5 promotes FOXM1 recruitment to the CNIH4 enhancer, thereby activating CNIH4 transcription and enhancing tumor cell proliferation and invasion

Automatic matches of the figure's words to Homo sapiens gene names (unchecked): TAM, SLC38A5, FOXM1, CNIH4
